# CLIC4
Type: protein
Organism: Homo sapiens
Identifier: Q9Y696
Protein name: Chloride intracellular channel protein 4

Curated causal relations that act on it:
CDK5 (Cyclin-dependent kinase 5) stabilizes CLIC4 by phosphorylation at Ser108 (PPKYLKLsPKHPESN).
  Evidence (PMID 30237421; Homo sapiens): These results confirm that CDK5 phosphorylates CLIC4 at serine 108. We found that activated CDK5 phosphorylated serine 108 in CLIC4, increasing CLIC4 protein stability, and accumulation.